Curated chemical-gene interactions, Comparative Toxicogenomics Database
Organism: Homo sapiens

Interactions in context:
- SOD1 protein affects the susceptibility to the compound (PMID 17112592)

Compound: Metalloporphyrins (MeSH D008665)
